OptFlux repository model iAP358: pyruvate metabolism
Organism: an organism that the file does not name
26 reactions.

reaction | equation | compartment | EC | gene rule | PMID
noxA | H(+) + O2 + NADH => H2O2 + NAD(+) | cytoplasm | - | - | -
mae | (S)-malate + NAD(+) => pyruvate + CO2 + NADH | cytoplasm | - | - | -
ldhX | pyruvate + H(+) + NADH <=> (S)-lactate + NAD(+) | cytoplasm | - | - | -
adhE | acetyl-CoA + NADH <=> CoA + acetaldehyde + NAD(+) | cytoplasm | - | - | -
adhA | H(+) + acetaldehyde + NADH <=> ethanol + NAD(+) | cytoplasm | - | - | -
ldhB | pyruvate + H(+) + NADH <=> (S)-lactate + NAD(+) | cytoplasm | - | - | -
pdhD | dihydrolipoamide + NAD(+) => lipoamide + H(+) + NADH | cytoplasm | - | - | -
pdhA | pyruvate + lipoamide => CO2 + S-acetyldihydrolipoamide | cytoplasm | - | - | -
pdhC | CoA + S-acetyldihydrolipoamide => acetyl-CoA + dihydrolipoamide | cytoplasm | - | - | -
pta | acetyl-CoA + phosphate <=> acetyl phosphate + CoA | cytoplasm | - | - | -
ackA2 | acetyl phosphate + ADP => ATP + acetate | cytoplasm | - | - | -
ackA1 | acetyl phosphate + ADP <=> ATP + acetate | cytoplasm | - | - | -
ackA2 | acetyl phosphate + ADP <=> ATP + acetate | cytoplasm | - | - | -
ackA1 | acetyl phosphate + ADP => ATP + acetate | cytoplasm | - | - | -
pfl | pyruvate + CoA <=> acetyl-CoA + formate | cytoplasm | - | - | -
pdhB | pyruvate + lipoamide => CO2 + S-acetyldihydrolipoamide | cytoplasm | - | - | -
ldh | pyruvate + H(+) + NADH <=> (S)-lactate + NAD(+) | cytoplasm | - | - | -
adhA | H(+) + acetaldehyde + NADH => ethanol + NAD(+) | cytoplasm | - | - | -
pycA | pyruvate + CO2 + ATP <=> ADP + oxaloacetate + phosphate | cytoplasm | - | - | -
poxL | pyruvate + H2O + O2 + phosphate => CO2 + acetyl phosphate + H2O2 | cytoplasm | - | - | -
noxC | H(+) + 0.5 O2 + NADH => H2O + NAD(+) | cytoplasm | - | - | -
noxE | H(+) + 0.5 O2 + NADH => H2O + NAD(+) | cytoplasm | - | - | -
mleS | (S)-malate => CO2 + (S)-lactate | cytoplasm | - | - | -
DIPHOS | diphosphate => 2 phosphate | cytoplasm | - | - | -
noxB | H(+) + O2 + NADH => H2O2 + NAD(+) | cytoplasm | - | - | -
noxD | H(+) + 0.5 O2 + NADH => H2O + NAD(+) | cytoplasm | - | - | -